Targeting the urokinase plasminogen activator receptor (uPAR) pathway leads to attenuation of wound repair via different mechanisms
uPAR regulates bronchial epithelial repair in vitro and is elevated in asthmatic epithelium. Ceri E Stewart, et al. Thorax. 2012 Jun;67(6):477-487. PMC3358731, F7

Targeting the urokinase plasminogen activator receptor (uPAR) pathway leads to attenuation of wound repair via different mechanisms. Urokinase plasminogen activator (uPA) binding to uPAR activates both extracellular and intracellular signalling cascades. (A) Plasminogen activator inhibitor 1 (PAI-1) binding to uPAR and its co-receptors interferes with signalling via multiple mechanisms. Damage to the epithelial layer leads to increased soluble uPAR (suPAR) and phosphorylation of Erk1/2 and p38. (B) Blocking the interaction between uPA and uPAR at the time of damage leads to decreased suPAR, uPA and PAI-1 in the supernatant, changes in activation of signalling pathways and attenuation of wound repair. (C) Increased levels of uPAR lead to increased receptor shedding, changes in matrix metalloproteinase 9 (MMP-9) activity and attenuation of wound repair. Soluble uPAR sequesters uPA and prevents it binding to cell surface uPAR.

Candidate Homo sapiens genes, from OCR of the figure and alias matching: MAPK11, MAPK14, AKT2, MAPK3, AKT1, AKT3, MAPK1, MMP9, PLAUR, MAPK13, MAPK12, SERPINE1
